Pathway figure: Proposed pathway for the misincorporation of DNA 6mA
Paper: Rare and misincorporated DNA N6-methyladenine is a hallmark of cytotoxic stresses for selectively stimulating the stemness and proliferation of glioblastoma cells. Cong Lyu, et al. Cell Discov. 2022;8:39. PMC9061847, F7

Caption: Misincorporated DNA 6mA is associated with RNA m6A decay and purine salvage synthesis pathway.
